(3R)-3-hydroxy-arachidoyl-CoA (cpd24266) in ModelSEED biochemistry

formula C41H70N7O18P3S, charge -4, mass 1077.0; SMILES CCCCCCCCCCCCCCCCC[C@@H](O)CC(=O)SCCNC(=O)CCNC(=O)[C@H](O)C(C)(C)COP(=O)([O-])OP(=O)([O-])OC[C@H]1O[C@@H](n2cnc3c(N)ncnc32)[C@H](O)[C@@H]1OP(=O)([O-])[O-]; InChIKey KNSVYMFEJLUJST-AFMYZWIISA-J

Synonyms: (3R)-hydroxyeicosanoyl-CoA; (R)-3-OH-C20:0-CoA(4-); (R)-3-hydroxyeicosanoyl-CoA; (R)-3-hydroxyeicosanoyl-coenzyme A(4-); (R)-3-hydroxyicosanoyl-coenzyme A(4-); 3'-phosphonatoadenosine 5'-{3-[(3R)-3-hydroxy-4-({3-[(2-{[(3R)-3-hydroxyicosanoyl]sulfanyl}ethyl)amino]-3-oxopropyl}amino)-2,2-dimethyl-4-oxobutyl] diphosphate}

MetaCyc CPD-14275; ChEBI 76373

Consumed in:
- NADP + (3R)-3-hydroxy-arachidoyl-CoA <=> NADPH + H+ + 3-oxo-arachidoyl-CoA (rxn23534, EC 1.1.1.-)
- (3R)-3-hydroxy-arachidoyl-CoA <=> H2O + (2E)-arachidoenoyl-CoA (rxn23565, EC 4.2.1.-, 4.2.1.119)